CAZyme families acting on xanthan
=================================

Family to substrate map curated by dbCAN from CAZy.

CBM84: Modules of approx. 140 aminoacids appended to enzymes of different families of CAZymes. A xanthan-binding function was reported for the GH9 xanthanase of Paenibacillus nanensis by Moroz et al. ACS Catal., 2018, 8 (7), pp 6021-6034.
PL8: xanthan lyase (EC 4.2.2.12)